MNXR192431: 5-formiminotetrahydrofolate ammonia-lyase (cyclizing)

Reaction: 5-formimidoyltetrahydrofolate (MNXM1108550) + 2 H(+) (MNXM1) = (6R)-5,10-methenyltetrahydrofolate (MNXM511) + NH4(+) (MNXM729302)
Mass and charge balanced.
EC numbers: 4.3.1.4 (formimidoyltetrahydrofolate cyclodeaminase)

The same reaction in each source database:
- KEGG R02302 (5-formiminotetrahydrofolate ammonia-lyase (cyclizing)): 5-Formiminotetrahydrofolate + H+ <=> 5,10-Methenyltetrahydrofolate + Ammonia
- Rhea 22736: 5-formimidoyltetrahydrofolate + 2 H(+) = (6R)-5,10-methenyltetrahydrofolate + NH4(+)
- SABIO-RK 2264: 5-Formiminotetrahydrofolate = NH3 + 5,10-Methenyltetrahydrofolate
- ModelSEED rxn01654 (5-Formiminotetrahydrofolate ammonia-lyase (cyclizing); 5-formimidoyltetrahydrofolate ammonia-lyase (cyclizing); 5-formimidoyltetrahydrofolate ammonia-lyase (cyclizing, 5,10-methenyltetrahydrofolate-forming); R02302; formimidoyltetrahydrofolate cyclodeaminase; formiminotetrahydrofolate cyclodeaminase): 2 H+ + 5-Formiminotetrahydrofolate = NH3 + 5-10-Methenyltetrahydrofolate
- ModelSEED rxn35344 (5-Formiminotetrahydrofolate ammonia-lyase (cyclizing); 5-formimidoyltetrahydrofolate ammonia-lyase (cyclizing); 5-formimidoyltetrahydrofolate ammonia-lyase (cyclizing, 5,10-methenyltetrahydrofolate-forming); R_FTAL; formimidoyltetrahydrofolate cyclodeaminase; formiminotetrahydrofolate cyclodeaminase): NH3 + 5-10-Methenyltetrahydrofolate = 2 H+ + 5-Formiminotetrahydrofolate
